Automatic matches of the figure's words to Homo sapiens gene names (unchecked): ATF6, EIF2A, ATF4

Caption: A schematic representation of interplay of curcumin, UPR and factors of Alzheimer’s disease and Parkinson’s disease. The yellow highlighted genes, component and pathway represents the effect of Curcumin. The star shape (yellow) denotes curcumin. Green arrow shows signaling pathway for PD while Blue of AD. ER, endoplasmic reticulum; IRE1, inositol requiring enzymes 1; PERK, protein kinase R-like ER kinase; ATF4, Activating transcription factor 4; ATF6, Activating transcription factor 6; CHOP, C/EBP Homologous Protein; elF2a, Eukaryotic translation initiation factor 2 alpha.
Paper: The Interplay of the Unfolded Protein Response in Neurodegenerative Diseases: A Therapeutic Role of Curcumin. Sitabja Mukherjee, et al. Front Aging Neurosci. 2021;13:767493. PMC8640216, F1
Pathway figure: Interplay of the Unfolded Protein Response in Neurodegenerative Diseases: A Therapeutic Role of Curcumin
